New Sights Into Long Non-Coding RNA LINC01133 in Cancer
New Sights Into Long Non-Coding RNA LINC01133 in Cancer. Shengnan Jiang, et al. Front Oncol. 2022;12:908162. PMC9209730, F3

The mechanisms regulate the expression of LINC01133 in the cancers of different tissue type. The overexpression of LINC01133 could be regulated by gene amplification of LINC01133, the enhanced transcription of LINC01133, the increased transport of LINC01133 by EVs and the promoting effect from MSC in TME. The inhibition of LINC01133 could be regulated by the TGF-β pathway. GDF15 belongs to TGF-βsubfamily and also inhibit LINC01133 transcription. Compared with normal tissue cells, the number of LINC01133-containing exosomes secreted and received by cancer cells is reduced, which is one of the reasons why the concentration of LINC01133 in tumor cells decreases. The red arrow indicates the mechanisms that promote the expression of LINC01133, while the green arrow indicates the mechanisms that inhibit it. The black dashed lines separate different studies of the mechanisms that regulate the expression of LINC01133.

Possible Homo sapiens genes, matched automatically to the figure's text: LINC01133, SMAD2, MSC, FOXP2, GDF15
